Tetrahydrofolate interconversion in Aeromonas hydrophila subsp. hydrophila (strain ATCC 7966 / DSM 30187 / BCRC 13018 / CCUG 14551 / JCM 1027 / KCTC 2358 / NCIMB 9240 / NCTC 8049)

Class: One-carbon metabolism

Member: Formate--tetrahydrofolate ligase, gene fhs (AHA_1604), UniProt A0KIN9, EC 6.3.4.3
  (6S)-5,6,7,8-tetrahydrofolate + formate + ATP = (6R)-10-formyltetrahydrofolate + ADP + phosphate [RHEA:20221]
  Evidence for the pathway: by sequence model
Member: Bifunctional protein FolD, gene folD (AHA_1854), UniProt A0KJD4, EC 1.5.1.5, 3.5.4.9
  (6R)-5,10-methylene-5,6,7,8-tetrahydrofolate + NADP(+) = (6R)-5,10-methenyltetrahydrofolate + NADPH [RHEA:22812]
  (6R)-5,10-methenyltetrahydrofolate + H2O = (6R)-10-formyltetrahydrofolate + H(+) [RHEA:23700]
  Evidence for the pathway: by sequence model
Member: Serine hydroxymethyltransferase, gene glyA (AHA_3336), UniProt A0KNH4, EC 2.1.2.1
  (6R)-5,10-methylene-5,6,7,8-tetrahydrofolate + glycine + H2O = (6S)-5,6,7,8-tetrahydrofolate + L-serine [RHEA:15481]
  Cofactors: pyridoxal 5'-phosphate
  Location: Cytoplasm
  Evidence for the pathway: by sequence model
